MNXR169970: reaction in the MetaNetX namespace

Reaction: 5-guanidino-2-oxopentanoate + a plastoquinol + NH4(+) = a plastoquinone + L-arginine + H2O
Not balanced or not checked.
Compounds:
- 5-guanidino-2-oxopentanoate (MNXM1037; chebi:58489), C6H11N3O3, charge 0, SMILES NC(=[NH2+])NCCCC(=O)C(=O)[O-]
- a plastoquinol (MNXM1088973; rheaP:9561)
- NH4(+) (MNXM729302; chebi:28938), H4N, charge 1, SMILES [H][N+]([H])([H])[H]
- a plastoquinone (MNXM1088974; rheaP:9562)
- L-arginine (MNXM739527; chebi:32682), C6H15N4O2, charge 1, SMILES NC(=[NH2+])NCCC[C@H]([NH3+])C(=O)[O-]
- H2O (WATER; mnx:WATER), H2O, charge 0, SMILES [H]O[H]

The same reaction in each source database:
- Rhea 53024: a plastoquinone + L-arginine + H2O = a plastoquinol + 5-guanidino-2-oxopentanoate + NH4(+)
